DIRAS1 (DIRAS family, GTP-binding RAS-like 1)
Signalling relations curated in SPIKE. Organism: Homo sapiens.

Interacts with: UPF2 (Y2H) [PMID 15231747]